Pathway: polypeptide chain elongation
Organism: Bacillus cereus (strain ATCC 10987 / NRS 248)

Class: Protein biosynthesis

Member: Elongation factor P, gene efp (BCE_4270), UniProt Q730Z6
  Location: Cytoplasm
  Function: Involved in peptide bond synthesis. Stimulates efficient translation and peptide-bond synthesis on native or reconstituted 70S ribosomes in vitro. Probably functions indirectly by altering the affinity of the ribosome for aminoacyl-tRNA, thus increasing their reactivity as acceptors for peptidyl transferase.
  Evidence for the pathway: by sequence model
